Glutamate metabolism

Organism: Plasmodium falciparum 3D7
Source: Malaria Parasite Metabolic Pathways (MPMP)

Category: Biochemistry > Amino acid metabolism

Roles in the map and the genes that fill them:
- Aspartate transaminase (EC 2.6.1.1): PF3D7_0204500 (aspartate transaminase)
- Carbamoyl-phosphate synthase Glu synthesizing (EC 6.3.5.5): PF3D7_1308200 (carbamoyl phosphate synthetase)
- g-Glutamylcysteine synthetase (EC 6.3.2.2): PF3D7_0918900 (gamma-glutamylcysteine synthetase)
- Glutamate dehydrogenase NAD (EC 1.4.1.2): PF3D7_0802000 (glutamate dehydrogenase, putative)
- Glutamate dehydrogenase NADP (EC 1.4.1.4): PF3D7_1416500 (NADP-specific glutamate dehydrogenase); PF3D7_1430700 (NADP-specific glutamate dehydrogenase)
- Glutamate synthase (EC 1.4.1.14): PF3D7_1435300 (glutamate synthase [NADH], putative)
- Glutamate-tRNA ligase (EC 6.1.1.17): PF3D7_1349200 (glutamate--tRNA ligase, putative); PF3D7_1357200 (glutamate--tRNA ligase)
- glutamine--fructose-6-phosphate aminotransferase (EC 2.6.1.16): PF3D7_1025100 (glutamine--fructose-6-phosphate aminotransferase [isomerizing], putative)
- glutamine-tRNA ligase (EC 6.1.1.18): PF3D7_1331700 (glutamine--tRNA ligase, putative)
- Glutaminyl-peptide cyclotransferase (EC 2.3.2.5): PF3D7_1446900 (glutaminyl-peptide cyclotransferase, putative)
- Glutaminyl-tRNA synthetase (EC 6.3.5.7): PF3D7_0416100 (glutamyl-tRNA(Gln) amidotransferase subunit A); PF3D7_0628800 (glutamyl-tRNA(Gln) amidotransferase subunit B, putative)
- L-glutamate ammonia ligase (EC 6.3.1.2): PF3D7_0922600 (glutamine synthetase, putative)
